CFAP58 (Homo sapiens): relations recorded in Comparative Toxicogenomics Database

CFAP58 is affected by (-)-demecolcine [PMID 23649840]; aflatoxin B1 [PMID 30157460, 32234424]; benzo[a]pyrene [PMID 27901495]; bisphenol A [PMID 31601247]; dioxygen [PMID 26516004]; formaldehyde [PMID 23649840]; fulvestrant [PMID 31601247]; propanal [PMID 26079696]; tebuconazole [PMID 30458266].